Left side:
- 3-oxochol-4-en-22-oyl-CoA [3-oxo-23,24-bisnorchol-4-en-22-oyl-CoA(4−)]: CHEBI:83792; formula C43H62N7O18P3S, charge -4; SMILES C[C@H](C(=O)SCCNC(=O)CCNC(=O)[C@H](O)C(C)(C)COP(=O)([O-])OP(=O)([O-])OC[C@H]1O[C@@H](n2cnc3c(N)ncnc32)[C@H](O)[C@@H]1OP(=O)([O-])[O-])[C@H]1CC[C@H]2[C@@H]3CCC4=CC(=O)CC[C@]4(C)[C@H]3CC[C@]12C
- NAD(+) [NAD(1−)]: CHEBI:57540; formula C21H26N7O14P2, charge -1; SMILES NC(=O)c1ccc[n+]([C@@H]2O[C@H](COP(=O)([O-])OP(=O)([O-])OC[C@H]3O[C@@H](n4cnc5c(N)ncnc54)[C@H](O)[C@@H]3O)[C@@H](O)[C@H]2O)c1
Right side:
- 3-oxochola-1,4-dien-22-oyl-CoA [3-oxo-23,24-bisnorchola-1,4-dien-22-oyl-CoA(4−)]: CHEBI:83793; formula C43H60N7O18P3S, charge -4; SMILES C[C@H](C(=O)SCCNC(=O)CCNC(=O)[C@H](O)C(C)(C)COP(=O)([O-])OP(=O)([O-])OC[C@H]1O[C@@H](n2cnc3c(N)ncnc32)[C@H](O)[C@@H]1OP(=O)([O-])[O-])[C@H]1CC[C@H]2[C@@H]3CCC4=CC(=O)C=C[C@]4(C)[C@H]3CC[C@]12C
- NADH [NADH(2−)]: CHEBI:57945; formula C21H27N7O14P2, charge -2; SMILES NC(=O)C1=CN([C@@H]2O[C@H](COP(=O)([O-])OP(=O)([O-])OC[C@H]3O[C@@H](n4cnc5c(N)ncnc54)[C@H](O)[C@@H]3O)[C@@H](O)[C@H]2O)C=CC1
- H(+) [hydron]: CHEBI:15378; formula H, charge 1; SMILES [H+]
Reaction SMILES (left to right): [H][C@@]12CCC3=CC(=O)CC[C@]3(C)[C@@]1([H])CC[C@@]1(C)[C@@]2([H])CC[C@]1([H])[C@]([H])(C)C(=O)SCCNC(=O)CCNC(=O)[C@H](O)C(C)(C)COP(=O)([O-])OP(=O)([O-])OC[C@H]1O[C@@H](N2C=NC3=C2N=CN=C3N)[C@H](O)[C@@H]1OP(=O)([O-])[O-].NC(=O)C1=CC=C[N+]([C@@H]2O[C@H](COP(=O)([O-])OP(=O)([O-])OC[C@H]3O[C@@H](N4C=NC5=C4N=CN=C5N)[C@H](O)[C@@H]3O)[C@@H](O)[C@H]2O)=C1>>[H][C@@]12CCC3=CC(=O)C=C[C@]3(C)[C@@]1([H])CC[C@@]1(C)[C@@]2([H])CC[C@]1([H])[C@]([H])(C)C(=O)SCCNC(=O)CCNC(=O)[C@H](O)C(C)(C)COP(=O)([O-])OP(=O)([O-])OC[C@H]1O[C@@H](N2C=NC3=C2N=CN=C3N)[C@H](O)[C@@H]1OP(=O)([O-])[O-].NC(=O)C1=CN([C@@H]2O[C@H](COP(=O)([O-])OP(=O)([O-])OC[C@H]3O[C@@H](N4C=NC5=C4N=CN=C5N)[C@H](O)[C@@H]3O)[C@@H](O)[C@H]2O)C=CC1.[H+]
Status: approved, chemically balanced.

Enzymes curated in Swiss-Prot (1 proteins, 1 organisms):
- Mycobacterium tuberculosis (strain ATCC 25618 / H37Rv): kstD, 3-oxosteroid 1-dehydrogenase (P71864; experimental; PMID:21987574)

Literature: PMID:21987574

These participants make up RHEA:43884: 3-oxochol-4-en-22-oyl-CoA + NAD(+) = 3-oxochola-1,4-dien-22-oyl-CoA + NADH + H(+)
